fructose 2,6-bisphosphate biosynthesis

Organism: Homo sapiens
Source: HumanCyc (gene list; steps from MetaCyc)

Reaction steps:
1. H2O + β-D-fructose 2,6-bisphosphate => phosphate + β-D-fructofuranose 6-phosphate (EC 3.1.3.46; 3.1.3.46-RXN)
   enzyme: fructose-2,6-bisphosphatase, encoded by PFKFB4, PFKFB2, PFKFB3, TIGAR
   enzyme: fructose-2,6-bisphosphatase, encoded by PFKFB1; inhibited by β-D-fructofuranose 6-phosphate (noncompetitive)
   follows step 2
2. β-D-fructofuranose 6-phosphate + ATP => H+ + β-D-fructose 2,6-bisphosphate + ADP (EC 2.7.1.105; 6-PHOSPHOFRUCTO-2-KINASE-RXN)
   enzyme: fructose-6P, 2 kinase, encoded by PFKFB4, PFKFB2, PFKFB1, PFKFB3

Genes (5): PFKFB4, PFKFB2, PFKFB3, PFKFB1, TIGAR

Identifier: PWY66-423
Pathway class: Metabolic Regulator Biosynthesis
Expected taxonomic range: Eukaryota
